Protein: CENPQ (centromere protein Q)
Species: Homo sapiens
Database: PhosphoSitePlus regulatory sites
UniProt: Q7L2Z9

Modified sites with a known effect (10):
- S50 phosphorylation: KNHLKDLsSEGQTKH | function: intracellular localization | process: cell cycle regulation | note: regulation of chromosome congression mechanism | PMID 25395579
- T123 phosphorylation: RLLQQCEtLKVPPKK | domain CENP-Q | function: molecular association, regulation; intracellular localization | other binding: DNA (disrupted) | note: CENPQ phosphorylation promotes the delocalization of the PBIP1-CENPQ complex from kinetochores | PMID 25670858
- T135 phosphorylation: PKKMEDLtNVSSLLN | domain CENP-Q | function: molecular association, regulation; intracellular localization | other binding: DNA (disrupted) | note: CENPQ phosphorylation promotes the delocalization of the PBIP1-CENPQ complex from kinetochores | PMID 25670858
- S138 phosphorylation: MEDLTNVsSLLNMER | domain CENP-Q | function: molecular association, regulation; intracellular localization | other binding: DNA (disrupted) | note: CENPQ phosphorylation promotes the delocalization of the PBIP1-CENPQ complex from kinetochores | PMID 25670858
- S139 phosphorylation: EDLTNVSsLLNMERA | domain CENP-Q | function: molecular association, regulation; intracellular localization | other binding: DNA (disrupted) | note: CENPQ phosphorylation promotes the delocalization of the PBIP1-CENPQ complex from kinetochores | PMID 25670858
- S248 phosphorylation: DLDILHNsSQMKSMS | domain CENP-Q | function: molecular association, regulation; intracellular localization | other binding: DNA (disrupted) | note: CENPQ phosphorylation promotes the delocalization of the PBIP1-CENPQ complex from kinetochores | PMID 25670858
- S249 phosphorylation: LDILHNSsQMKSMST | domain CENP-Q | function: molecular association, regulation; intracellular localization | other binding: DNA (disrupted) | note: CENPQ phosphorylation promotes the delocalization of the PBIP1-CENPQ complex from kinetochores | PMID 25670858
- S253 phosphorylation: HNSSQMKsMSTFIEE | domain CENP-Q | function: molecular association, regulation; intracellular localization | other binding: DNA (disrupted) | note: CENPQ phosphorylation promotes the delocalization of the PBIP1-CENPQ complex from kinetochores | PMID 25670858
- S255 phosphorylation: SSQMKSMsTFIEEAY | domain CENP-Q | function: molecular association, regulation; intracellular localization | other binding: DNA (disrupted) | note: CENPQ phosphorylation promotes the delocalization of the PBIP1-CENPQ complex from kinetochores | PMID 25670858
- T256 phosphorylation: SQMKSMStFIEEAYK | domain CENP-Q | function: molecular association, regulation; intracellular localization | other binding: DNA (disrupted) | note: CENPQ phosphorylation promotes the delocalization of the PBIP1-CENPQ complex from kinetochores | PMID 25670858
